Organism: Burkholderia ambifaria (strain ATCC BAA-244 / DSM 16087 / CCUG 44356 / LMG 19182 / AMMD) (Burkholderia cepacia (strain AMMD))

Sub-pathway: sulfite from sulfate
Step 2 of 3: Adenylyl-sulfate kinase, gene cysC (Bamb_0664), UniProt Q0BI00, EC 2.7.1.25
  adenosine 5'-phosphosulfate + ATP = 3'-phosphoadenylyl sulfate + ADP + H(+) [RHEA:24152]
  Function: Catalyzes the synthesis of activated sulfate.
  Evidence for the pathway: by sequence model

Pathway: hydrogen sulfide biosynthesis (sulfur metabolism) in Burkholderia ambifaria (strain ATCC BAA-244 / DSM 16087 / CCUG 44356 / LMG 19182 / AMMD) (Burkholderia cepacia (strain AMMD)).
